Participants:
- (17Z,20Z,23Z,26Z,29Z)-dotriacontapentaenoyl-CoA [(17Z,20Z,23Z,26Z,29Z)-dotriacontapentaenoyl-CoA(4−)]: CHEBI:74259; formula C53H84N7O17P3S, charge -4; SMILES CC/C=C\C/C=C\C/C=C\C/C=C\C/C=C\CCCCCCCCCCCCCCCC(=O)SCCNC(=O)CCNC(=O)[C@H](O)C(C)(C)COP(=O)([O-])OP(=O)([O-])OC[C@H]1O[C@@H](n2cnc3c(N)ncnc32)[C@H](O)[C@@H]1OP(=O)([O-])[O-]
- malonyl-CoA [malonyl-CoA(5−)]: CHEBI:57384; formula C24H33N7O19P3S, charge -5; SMILES CC(C)(COP(=O)([O-])OP(=O)([O-])OC[C@H]1O[C@@H](n2cnc3c(N)ncnc32)[C@H](O)[C@@H]1OP(=O)([O-])[O-])[C@@H](O)C(=O)NCCC(=O)NCCSC(=O)CC(=O)[O-]
- H(+) [hydron]: CHEBI:15378; formula H, charge 1; SMILES [H+]
- 3-oxo-(19Z,22Z,25Z,28Z,31Z)-tetratriacontapentaenoyl-CoA [(19Z,22Z,25Z,28Z,31Z)-3-oxotetratriacontapentaenoyl-CoA(4−)]: CHEBI:74249; formula C55H86N7O18P3S, charge -4; SMILES CC/C=C\C/C=C\C/C=C\C/C=C\C/C=C\CCCCCCCCCCCCCCCC(=O)CC(=O)SCCNC(=O)CCNC(=O)[C@H](O)C(C)(C)COP(=O)([O-])OP(=O)([O-])OC[C@H]1O[C@@H](n2cnc3c(N)ncnc32)[C@H](O)[C@@H]1OP(=O)([O-])[O-]
- CO2 [carbon dioxide]: CHEBI:16526; formula CO2, charge 0; SMILES O=C=O
- CoA [coenzyme A(4−)]: CHEBI:57287; formula C21H32N7O16P3S, charge -4; SMILES CC(C)(COP(=O)([O-])OP(=O)([O-])OC[C@H]1O[C@@H](n2cnc3c(N)ncnc32)[C@H](O)[C@@H]1OP(=O)([O-])[O-])[C@@H](O)C(=O)NCCC(=O)NCCS
Reaction SMILES (left to right): CC/C=C\C/C=C\C/C=C\C/C=C\C/C=C\CCCCCCCCCCCCCCCC(=O)SCCNC(=O)CCNC(=O)[C@H](O)C(C)(C)COP(=O)([O-])OP(=O)([O-])OC[C@H]1O[C@@H](N2C=NC3=C2N=CN=C3N)[C@H](O)[C@@H]1OP(=O)([O-])[O-].CC(C)(COP(=O)([O-])OP(=O)([O-])OC[C@H]1O[C@@H](N2C=NC3=C2N=CN=C3N)[C@H](O)[C@@H]1OP(=O)([O-])[O-])[C@@H](O)C(=O)NCCC(=O)NCCSC(=O)CC(=O)[O-].[H+]>>CC/C=C\C/C=C\C/C=C\C/C=C\C/C=C\CCCCCCCCCCCCCCCC(=O)CC(=O)SCCNC(=O)CCNC(=O)[C@H](O)C(C)(C)COP(=O)([O-])OP(=O)([O-])OC[C@H]1O[C@@H](N2C=NC3=C2N=CN=C3N)[C@H](O)[C@@H]1OP(=O)([O-])[O-].O=C=O.CC(C)(COP(=O)([O-])OP(=O)([O-])OC[C@H]1O[C@@H](N2C=NC3=C2N=CN=C3N)[C@H](O)[C@@H]1OP(=O)([O-])[O-])[C@@H](O)C(=O)NCCC(=O)NCCS
Status: approved, chemically balanced.

Enzymes curated in Swiss-Prot (4 proteins, 4 organisms):
- Homo sapiens (Human): ELOVL4, Very long chain fatty acid elongase 4 (Q9GZR5; physiological direction left-to-right; by similarity)
- Macaca fascicularis (Crab-eating macaque) (Cynomolgus monkey): ELOVL4, Very long chain fatty acid elongase 4 (Q95K73; physiological direction left-to-right; by similarity)
- Macaca mulatta (Rhesus macaque): ELOVL4, Very long chain fatty acid elongase 4 (Q3S8M4; physiological direction left-to-right; by similarity)
- Mus musculus (Mouse): Elovl4, Very long chain fatty acid elongase 4 (Q9EQC4; physiological direction left-to-right; curator inference; PMID:18728184)

Literature: PMID:23479632, PMID:18728184

These participants make up RHEA:36859: (17Z,20Z,23Z,26Z,29Z)-dotriacontapentaenoyl-CoA + malonyl-CoA + H(+) = 3-oxo-(19Z,22Z,25Z,28Z,31Z)-tetratriacontapentaenoyl-CoA + CO2 + CoA
Gene Ontology function: GO:0009922 fatty acid elongase activity
Specific form of: a very-long-chain acyl-CoA + malonyl-CoA + H(+) = a very-long-chain 3-oxoacyl-CoA + CO2 + CoA (RHEA:32727)
